Reaction: monocarboxylic acid amide amidohydrolase
KEGG reaction R03909

Equation:
Monocarboxylic acid amide + H2O <=> Carboxylate + Ammonia

Compounds:
* H2O (C00001, H2O)
* Ammonia (C00014, NH3)
* Carboxylate (C00060, CO2R)
* Monocarboxylic acid amide (C03620, CH2NOR)

Substrate-product pairs:
* Carboxylate / Monocarboxylic acid amide (RC01025)

Enzymes:
* amidase (EC 3.5.1.4)

Orthologs:
* amidase (amiE, K01426): budding yeast AMD2; Arabidopsis AMI1, AT4G34880

Cross-references:
* RHEA: 12023
